NAD(P)+ transhydrogenase (Re/Si-specific) (EC 1.6.1.2): catalytic mechanism

NAD(P) transhydrogenase, a tetramer composed of 2 alpha and 2 beta subunits, is an integral membrane protein that couples the proton transport across the membrane to the reversible transfer of hydride ion equivalents between NAD and NADP. The transhydrogenation between NADH and NADP is coupled to respiration and ATP hydrolysis and functions as a proton pump across the membrane. May play a role in reactive oxygen species (ROS) detoxification in the adrenal gland.
Reference protein: NAD(P) transhydrogenase, mitochondrial, NNT (Q13423) of Homo sapiens (Human)
Reaction: NADH(2-) (CHEBI:57945) + NADP(3-) (CHEBI:58349) => NAD(1-) (CHEBI:57540) + NADPH(4-) (CHEBI:57783)

Catalytic residues:
- Arg968 (Arg925 in PDB 1djl chain A, CATH 3.40.50.1220): electrostatic stabiliser
- Tyr1049 (Tyr1006 in PDB 1djl chain A, CATH 3.40.50.1220): electrostatic stabiliser
- Tyr933 (Tyr890 in PDB 1djl chain A, CATH 3.40.50.1220): electrostatic stabiliser

Mechanism proposal 1 (rating 3 of 3): The enzyme has three components. The dI component, which binds NAD+ and NADH, and the dIII component, which binds NADP+ and NADPH, are extrinsic proteins protruding from the membrane (on the matrix side in mitochondria and on the cytoplasmic side in bacteria), and dII spans the membrane. The enzyme is essentially a “dimer” of two dI-dII-dIII “monomers.” Studies on the transient state kinetics of transhydrogenation reveal that the redox reaction between the two nucleotides is direct. Thus, the nicotinamide and dihydronicotinamide groups are brought into apposition to allow transfer of a hydride ion equivalent between the C-4 positions of the rings. The reaction is stereo-specific for the pro-R (A-side) of NAD(H) and the pro-S (B-side) of NADP(H)
Step 1. 
References: The high-resolution structure of the NADP(H)-binding component (dIII) of proton-translocating transhydrogenase from human heart mitochondria (PMID:10673423); Mutations in NNT encoding nicotinamide nucleotide transhydrogenase cause familial glucocorticoid deficiency (PMID:22634753); doi:10.1021/bi00211a036; Interactions between Transhydrogenase and Thio-nicotinamide Analogues of NAD(H) and NADP(H) Underline the Importance of Nucleotide Conformational Changes in Coupling to Proton Translocation (PMID:12791694); The Role of Invariant Amino Acid Residues at the Hydride Transfer Site of Proton-translocating Transhydrogenase (PMID:16533815); Substitution of Tyrosine 146 in the dI Component of Proton-translocating Transhydrogenase Leads to Reversible Dissociation of the Active Dimer into Inactive Monomers (PMID:17911104); Active-Site Conformational Changes Associated with Hydride Transfer in Proton-Translocating Transhydrogenase†,‡ (PMID:15323555); Structures of the dI2dIII1Complex of Proton-Translocating Transhydrogenase with Bound, Inactive Analogues of NADH and NADPH Reveal Active Site Geometries†,‡ (PMID:17323922); Proton translocating nicotinamide nucleotide transhydrogenase from E. coli. Mechanism of action deduced from its structural and catalytic properties. (PMID:10773166); Proton-translocating transhydrogenase: an update of unsolved and controversial issues (PMID:18972197)
